MNXR111165: R07544

Reaction: Hydroxychlorobactene glucoside = Hydroxychlorobactene
Not balanced or not checked.
Compounds:
- Hydroxychlorobactene glucoside (MNXM65410; chebi:80172), C46H64O6, charge 0, SMILES CC1=CC=C(C)C(/C=C/C(C)=C/C=C/C(C)=C/C=C/C=C(C)/C=C/C=C(C)/C=C/C=C(\C)CCCC(C)(C)O[C@@H]2O[C@H](CO)[C@@H](O)[C@H](O)[C@H]2O)=C1C
- Hydroxychlorobactene (MNXM7439; chebi:80169), C40H54O, charge 0, SMILES CC1=CC=C(C)C(/C=C/C(C)=C/C=C/C(C)=C/C=C/C=C(C)/C=C/C=C(C)/C=C/C=C(\C)CCCC(C)(C)O)=C1C

The same reaction in each source database:
- KEGG R07544: Hydroxychlorobactene <=> Hydroxychlorobactene glucoside
- ModelSEED rxn07375 (R07544): Hydroxychlorobactene = Hydroxychlorobactene glucoside
